MNXR199822: reaction in the MetaNetX namespace

Reaction: aldehydo-D-ribose 5-phosphate + SEP-328 = SEP-540 + H2O
Mass and charge balanced.
Compounds:
- aldehydo-D-ribose 5-phosphate (MNXM1363911; chebi:58273), C5H9O8P, charge -2, SMILES O=C[C@H](O)[C@H](O)[C@H](O)COP(=O)([O-])[O-]
- SEP-328 (MNXM1559719; metacycM:CPD-25570), C12H17N5O6, charge 0, SMILES OC[C@H](O)[C@H]1O[C@H](NC2=C3NC=NC3=NC=N2)[C@@H](O)[C@@H](O)[C@@H]1O
- SEP-540 (MNXM1559722; metacycM:CPD-25573), C17H24N5O13P, charge -2, SMILES O=P([O-])([O-])OC[C@H]1O[C@@H](N2C=NC3=C(N[C@H]4O[C@H]([C@@H](O)CO)[C@@H](O)[C@H](O)[C@@H]4O)N=CN=C32)[C@H](O)[C@@H]1O
- H2O (WATER; mnx:WATER), H2O, charge 0, SMILES [H]O[H]
EC numbers: 3.2.1

The same reaction in each source database:
- MetaCyc RXN-23134: SEP-540 + H2O => SEP-328 + D-ribose 5-phosphate
